Innate immune response in lung tissue with or without viral mRNA
Integrated Molecular Signature of Disease: Analysis of Influenza Virus-Infected Macaques through Functional Genomics and Proteomics . T. Baas, et al. J Virol. 2006 Nov;80(21):10813-10828. PMC1641753, F3

(A) Innate immune response in lung tissue with or without viral mRNA. The top bar of the individual gene heat maps was created by combining expression data for samples Day 2 A (I+P+), Day 2A (I+), and Day 7 B (I+), where viral mRNA was detected by array. The bottom bar was created by combining expression data for samples Day 2 A, Day 2 B, Day 4 A, Day 4 B, and Day 7 A, where no viral mRNA was detected. As in classical heat maps, brighter colors indicate stronger gene induction in combined samples, with red signifying upregulation and green downregulation. This illustrates the significant impact of the presence (top bar) or absence (bottom bar) of influenza viral mRNA on gene expression, even among essentially similarly affected portions of the same lung or among animals that were all infected. We selected probes with the strongest signals for any one gene for the purpose of these diagrams. All shown data are the results of comparing the combined gene expression in the lungs of experimental animals, as described above, versus gene expression in the lungs of mock-infected animals (pooled). This figure was produced using Resolver 4.0 (Rosetta Biosoftware) and Pathway Builder Tool (Protein Lounge, San Diego, CA). (B) T- and B-cell regulation in lung tissue with or without viral mRNA. All red arrows indicate activation and/or secretion. All black arrows indicate inhibitory interactions. The top bar of each heat map anchor was created by combining data from ratio experiments for Day 2 A (I+P+), Day 2 (I+), and Day 7 B (I+), in which viral mRNA was detected by array. The bottom bar of each heat map anchor was created by combining data from ratio experiments for Day 2 A, Day 2 B, Day 4 A, Day 4 B, and Day 7 A. This illustrates the significant impact of the presence or absence of influenza viral mRNA on gene expression, even among essentially similarly affected portions of the same lung or among animals that were all infected. We selected probes with the strongest signals for any one gene for the purpose of these diagrams. All heat map anchors are the results of comparing the combined gene expression in the lungs of individual experimental animals, as described above, versus gene expression in the lungs of mock-infected animals (pooled). This figure was produced using Resolver 4.0 (Rosetta Biosoftware) and Pathway Builder Tool (Protein Lounge, San Diego, CA).
